# Sema3E-PlexinD1-Nrp1 complex
Organism: Mus musculus
Source: CORUM 5.0

Subunits:
1. Nrp1
2. Plxnd1
3. Sema3e